Ornithine carbamoyltransferase (otc, UniProt E9QHD9)

Organism: not recorded

Reactions catalysed
Carbamoyl phosphate + Ornithine => Phosphate + Citrulline